RHEA:58280: 4 ATP = cyclic tetraadenylate + 4 diphosphate

Left side:
- 4 x ATP [ATP(4−)]: CHEBI:30616; formula C10H12N5O13P3, charge -4; SMILES Nc1ncnc2c1ncn2[C@@H]1O[C@H](COP(=O)([O-])OP(=O)([O-])OP(=O)([O-])[O-])[C@@H](O)[C@H]1O
Right side:
- cyclic tetraadenylate [cyclic tetraadenylate(4−)]: CHEBI:142457; formula C40H44N20O24P4, charge -4; SMILES Nc1ncnc2c1ncn2[C@@H]1O[C@@H]2COP(=O)([O-])O[C@H]3[C@@H](O)[C@H](n4cnc5c(N)ncnc54)O[C@@H]3COP(=O)([O-])O[C@H]3[C@@H](O)[C@H](n4cnc5c(N)ncnc54)O[C@@H]3COP(=O)([O-])O[C@H]3[C@@H](O)[C@H](n4cnc5c(N)ncnc54)O[C@@H]3COP(=O)([O-])O[C@H]2[C@H]1O
- 4 x diphosphate [diphosphate(3−)]: CHEBI:33019; formula HO7P2, charge -3; SMILES O=P([O-])([O-])OP(=O)([O-])O
Reaction SMILES (left to right): NC1=NC=NC2=C1N=CN2[C@@H]1O[C@H](COP(=O)([O-])OP(=O)([O-])OP(=O)([O-])[O-])[C@@H](O)[C@H]1O.NC1=NC=NC2=C1N=CN2[C@@H]1O[C@H](COP(=O)([O-])OP(=O)([O-])OP(=O)([O-])[O-])[C@@H](O)[C@H]1O.NC1=NC=NC2=C1N=CN2[C@@H]1O[C@H](COP(=O)([O-])OP(=O)([O-])OP(=O)([O-])[O-])[C@@H](O)[C@H]1O.NC1=NC=NC2=C1N=CN2[C@@H]1O[C@H](COP(=O)([O-])OP(=O)([O-])OP(=O)([O-])[O-])[C@@H](O)[C@H]1O>>[H][C@@]12COP(=O)([O-])O[C@@]3([H])[C@@H](O)[C@]([H])(N4/C=N\C5=C4N=CN=C5N)O[C@]3([H])COP(=O)([O-])O[C@@]3([H])[C@@H](O)[C@]([H])(N4/C=N\C5=C4N=CN=C5N)O[C@]3([H])COP(=O)([O-])O[C@@]3([H])[C@@H](O)[C@]([H])(N4/C=N\C5=C4N=CN=C5N)O[C@]3([H])COP(=O)([O-])O[C@@]1([H])[C@@H](O)[C@]([H])(N1C=NC3=C1N=CN=C3N)O2.O=P([O-])([O-])OP(=O)([O-])O.O=P([O-])([O-])OP(=O)([O-])O.O=P([O-])([O-])OP(=O)([O-])O.O=P([O-])([O-])OP(=O)([O-])O
Status: approved, chemically balanced.

Enzymes curated in Swiss-Prot (1 proteins, 1 organisms):
- Thermus thermophilus (strain ATCC 27634 / DSM 579 / HB8): cas10, CRISPR system single-strand-specific deoxyribonuclease Cas10/Csm1 (subtype III-A) (Q53W19; curator inference; PMID:28663439, PMID:28722012)

Literature: PMID:28663439
